A KEGG ortholog group

Pathways
* Axon guidance (map04360)
* IgSF CAM signaling (map04517)

The ortholog described above: slit 3
KEGG ortholog K06850
Symbol: SLIT3

Genes in model organisms
* Homo sapiens (human): SLIT3
* Mus musculus (house mouse): Slit3
* Rattus norvegicus (rat): Slit3
